Organism: Homo sapiens

Regulation collected from pathway and interaction resources:
1. SGK1 (Serine/threonine-protein kinase Sgk1) inhibits [this gene product] [PhosphoSite, REACH, SIGNOR, Sparser; PMID 30943409, 31692833]
2. ATM (Serine-protein kinase ATM) acts on [this gene product] [SPIKE; PMID 17525332]
3. BIRC6+RPS27A complex activates [this gene product] [SIGNOR; PMID 34199813]
4. BIRC6+UBA52 complex activates [this gene product] [SIGNOR; PMID 34199813]
5. BIRC6+UBB complex activates [this gene product] [SIGNOR; PMID 34199813]
6. BIRC6+UBC complex activates [this gene product] [SIGNOR; PMID 34199813]
7. PAX7 (Paired box protein Pax-7) activates [this gene product] [SIGNOR; PMID 22863532]
8. RPS27A+UBE2A complex activates [this gene product] [SIGNOR; PMID 34199813]
9. RPS27A+UBE2B complex activates [this gene product] [SIGNOR; PMID 34199813]
10. RPS27A+UBE2C complex activates [this gene product] [SIGNOR; PMID 34199813]
11. RPS27A+UBE2D1 complex activates [this gene product] [SIGNOR; PMID 34199813]
12. RPS27A+UBE2D2 complex activates [this gene product] [SIGNOR; PMID 34199813]
13. RPS27A+UBE2D3 complex activates [this gene product] [SIGNOR; PMID 34199813]
14. RPS27A+UBE2D4 complex activates [this gene product] [SIGNOR; PMID 34199813]
15. RPS27A+UBE2E1 complex activates [this gene product] [SIGNOR; PMID 34199813]
16. RPS27A+UBE2E2 complex activates [this gene product] [SIGNOR; PMID 34199813]
17. RPS27A+UBE2E3 complex activates [this gene product] [SIGNOR; PMID 34199813]
18. RPS27A+UBE2G1 complex activates [this gene product] [SIGNOR; PMID 34199813]
19. RPS27A+UBE2G2 complex activates [this gene product] [SIGNOR; PMID 34199813]
20. RPS27A+UBE2H complex activates [this gene product] [SIGNOR; PMID 34199813]
21. RPS27A+UBE2I complex activates [this gene product] [SIGNOR; PMID 34199813]
22. RPS27A+UBE2J1 complex activates [this gene product] [SIGNOR; PMID 34199813]
23. RPS27A+UBE2J2 complex activates [this gene product] [SIGNOR; PMID 34199813]
24. RPS27A+UBE2K complex activates [this gene product] [SIGNOR; PMID 34199813]
25. RPS27A+UBE2L3 complex activates [this gene product] [SIGNOR; PMID 34199813]
26. RPS27A+UBE2L5 complex activates [this gene product] [SIGNOR; PMID 34199813]
27. RPS27A+UBE2L6 complex activates [this gene product] [SIGNOR; PMID 34199813]
28. RPS27A+UBE2M complex activates [this gene product] [SIGNOR; PMID 34199813]
29. RPS27A+UBE2N complex activates [this gene product] [SIGNOR; PMID 34199813]
30. RPS27A+UBE2NL complex activates [this gene product] [SIGNOR; PMID 34199813]
31. RPS27A+UBE2Q1 complex activates [this gene product] [SIGNOR; PMID 34199813]
32. RPS27A+UBE2Q2 complex activates [this gene product] [SIGNOR; PMID 34199813]
33. RPS27A+UBE2R2 complex activates [this gene product] [SIGNOR; PMID 34199813]
34. RPS27A+UBE2S complex activates [this gene product] [SIGNOR; PMID 34199813]
35. RPS27A+UBE2T complex activates [this gene product] [SIGNOR; PMID 34199813]
36. RPS27A+UBE2U complex activates [this gene product] [SIGNOR; PMID 34199813]
37. RPS27A+UBE2V1 complex activates [this gene product] [SIGNOR; PMID 34199813]
38. RPS27A+UBE2V2 complex activates [this gene product] [SIGNOR; PMID 34199813]
39. RPS27A+UBE2W complex activates [this gene product] [SIGNOR; PMID 34199813]
40. RPS27A+UBE2Z complex activates [this gene product] [SIGNOR; PMID 34199813]
41. UBA52+UBE2A complex activates [this gene product] [SIGNOR; PMID 34199813]
42. UBA52+UBE2B complex activates [this gene product] [SIGNOR; PMID 34199813]
43. UBA52+UBE2C complex activates [this gene product] [SIGNOR; PMID 34199813]
44. UBA52+UBE2D1 complex activates [this gene product] [SIGNOR; PMID 34199813]
45. UBA52+UBE2D2 complex activates [this gene product] [SIGNOR; PMID 34199813]
46. UBA52+UBE2D3 complex activates [this gene product] [SIGNOR; PMID 34199813]
47. UBA52+UBE2D4 complex activates [this gene product] [SIGNOR; PMID 34199813]
48. UBA52+UBE2E1 complex activates [this gene product] [SIGNOR; PMID 34199813]
49. UBA52+UBE2E2 complex activates [this gene product] [SIGNOR; PMID 34199813]
50. UBA52+UBE2E3 complex activates [this gene product] [SIGNOR; PMID 34199813]
51. UBA52+UBE2G1 complex activates [this gene product] [SIGNOR; PMID 34199813]
52. UBA52+UBE2G2 complex activates [this gene product] [SIGNOR; PMID 34199813]
53. UBA52+UBE2H complex activates [this gene product] [SIGNOR; PMID 34199813]
54. UBA52+UBE2I complex activates [this gene product] [SIGNOR; PMID 34199813]
55. UBA52+UBE2J1 complex activates [this gene product] [SIGNOR; PMID 34199813]
56. UBA52+UBE2J2 complex activates [this gene product] [SIGNOR; PMID 34199813]
57. UBA52+UBE2K complex activates [this gene product] [SIGNOR; PMID 34199813]
58. UBA52+UBE2L3 complex activates [this gene product] [SIGNOR; PMID 34199813]
59. UBA52+UBE2L5 complex activates [this gene product] [SIGNOR; PMID 34199813]
60. UBA52+UBE2L6 complex activates [this gene product] [SIGNOR; PMID 34199813]
61. UBA52+UBE2M complex activates [this gene product] [SIGNOR; PMID 34199813]
62. UBA52+UBE2N complex activates [this gene product] [SIGNOR; PMID 34199813]
63. UBA52+UBE2NL complex activates [this gene product] [SIGNOR; PMID 34199813]
64. UBA52+UBE2Q1 complex activates [this gene product] [SIGNOR; PMID 34199813]
65. UBA52+UBE2Q2 complex activates [this gene product] [SIGNOR; PMID 34199813]
66. UBA52+UBE2R2 complex activates [this gene product] [SIGNOR; PMID 34199813]
67. UBA52+UBE2S complex activates [this gene product] [SIGNOR; PMID 34199813]
68. UBA52+UBE2T complex activates [this gene product] [SIGNOR; PMID 34199813]
69. UBA52+UBE2U complex activates [this gene product] [SIGNOR; PMID 34199813]
70. UBA52+UBE2V1 complex activates [this gene product] [SIGNOR; PMID 34199813]
71. UBA52+UBE2V2 complex activates [this gene product] [SIGNOR; PMID 34199813]
72. UBA52+UBE2W complex activates [this gene product] [SIGNOR; PMID 34199813]
73. UBA52+UBE2Z complex activates [this gene product] [SIGNOR; PMID 34199813]
74. UBB+UBE2A complex activates [this gene product] [SIGNOR; PMID 34199813]
75. UBB+UBE2B complex activates [this gene product] [SIGNOR; PMID 34199813]
76. UBB+UBE2C complex activates [this gene product] [SIGNOR; PMID 34199813]
77. UBB+UBE2D1 complex activates [this gene product] [SIGNOR; PMID 34199813]
78. UBB+UBE2D2 complex activates [this gene product] [SIGNOR; PMID 34199813]
79. UBB+UBE2D3 complex activates [this gene product] [SIGNOR; PMID 34199813]
80. UBB+UBE2D4 complex activates [this gene product] [SIGNOR; PMID 34199813]
81. UBB+UBE2E1 complex activates [this gene product] [SIGNOR; PMID 34199813]
82. UBB+UBE2E2 complex activates [this gene product] [SIGNOR; PMID 34199813]
83. UBB+UBE2E3 complex activates [this gene product] [SIGNOR; PMID 34199813]
84. UBB+UBE2G1 complex activates [this gene product] [SIGNOR; PMID 34199813]
85. UBB+UBE2G2 complex activates [this gene product] [SIGNOR; PMID 34199813]
86. UBB+UBE2H complex activates [this gene product] [SIGNOR; PMID 34199813]
87. UBB+UBE2I complex activates [this gene product] [SIGNOR; PMID 34199813]
88. UBB+UBE2J1 complex activates [this gene product] [SIGNOR; PMID 34199813]
89. UBB+UBE2J2 complex activates [this gene product] [SIGNOR; PMID 34199813]
90. UBB+UBE2K complex activates [this gene product] [SIGNOR; PMID 34199813]
91. UBB+UBE2L3 complex activates [this gene product] [SIGNOR; PMID 34199813]
92. UBB+UBE2L5 complex activates [this gene product] [SIGNOR; PMID 34199813]
93. UBB+UBE2L6 complex activates [this gene product] [SIGNOR; PMID 34199813]
94. UBB+UBE2M complex activates [this gene product] [SIGNOR; PMID 34199813]
95. UBB+UBE2N complex activates [this gene product] [SIGNOR; PMID 34199813]
96. UBB+UBE2NL complex activates [this gene product] [SIGNOR; PMID 34199813]
97. UBB+UBE2Q1 complex activates [this gene product] [SIGNOR; PMID 34199813]
98. UBB+UBE2Q2 complex activates [this gene product] [SIGNOR; PMID 34199813]
99. UBB+UBE2R2 complex activates [this gene product] [SIGNOR; PMID 34199813]
100. UBB+UBE2S complex activates [this gene product] [SIGNOR; PMID 34199813]
101. UBB+UBE2T complex activates [this gene product] [SIGNOR; PMID 34199813]
102. UBB+UBE2U complex activates [this gene product] [SIGNOR; PMID 34199813]
103. UBB+UBE2V1 complex activates [this gene product] [SIGNOR; PMID 34199813]
104. UBB+UBE2V2 complex activates [this gene product] [SIGNOR; PMID 34199813]
105. UBB+UBE2W complex activates [this gene product] [SIGNOR; PMID 34199813]
106. UBB+UBE2Z complex activates [this gene product] [SIGNOR; PMID 34199813]
107. UBC+UBE2A complex activates [this gene product] [SIGNOR; PMID 34199813]
108. UBC+UBE2B complex activates [this gene product] [SIGNOR; PMID 34199813]
109. UBC+UBE2C complex activates [this gene product] [SIGNOR; PMID 34199813]
110. UBC+UBE2D1 complex activates [this gene product] [SIGNOR; PMID 34199813]
111. UBC+UBE2D2 complex activates [this gene product] [SIGNOR; PMID 34199813]
112. UBC+UBE2D3 complex activates [this gene product] [SIGNOR; PMID 34199813]
113. UBC+UBE2D4 complex activates [this gene product] [SIGNOR; PMID 34199813]
114. UBC+UBE2E1 complex activates [this gene product] [SIGNOR; PMID 34199813]
115. UBC+UBE2E2 complex activates [this gene product] [SIGNOR; PMID 34199813]
116. UBC+UBE2E3 complex activates [this gene product] [SIGNOR; PMID 34199813]
117. UBC+UBE2G1 complex activates [this gene product] [SIGNOR; PMID 34199813]
118. UBC+UBE2G2 complex activates [this gene product] [SIGNOR; PMID 34199813]
119. UBC+UBE2H complex activates [this gene product] [SIGNOR; PMID 34199813]
120. UBC+UBE2I complex activates [this gene product] [SIGNOR; PMID 34199813]
121. UBC+UBE2J1 complex activates [this gene product] [SIGNOR; PMID 34199813]
122. UBC+UBE2J2 complex activates [this gene product] [SIGNOR; PMID 34199813]
123. UBC+UBE2K complex activates [this gene product] [SIGNOR; PMID 34199813]
124. UBC+UBE2L3 complex activates [this gene product] [SIGNOR; PMID 34199813]
125. UBC+UBE2L5 complex activates [this gene product] [SIGNOR; PMID 34199813]
126. UBC+UBE2L6 complex activates [this gene product] [SIGNOR; PMID 34199813]
127. UBC+UBE2M complex activates [this gene product] [SIGNOR; PMID 34199813]
128. UBC+UBE2N complex activates [this gene product] [SIGNOR; PMID 34199813]
129. UBC+UBE2NL complex activates [this gene product] [SIGNOR; PMID 34199813]
130. UBC+UBE2Q1 complex activates [this gene product] [SIGNOR; PMID 34199813]
131. UBC+UBE2Q2 complex activates [this gene product] [SIGNOR; PMID 34199813]
132. UBC+UBE2R2 complex activates [this gene product] [SIGNOR; PMID 34199813]
133. UBC+UBE2S complex activates [this gene product] [SIGNOR; PMID 34199813]
134. UBC+UBE2T complex activates [this gene product] [SIGNOR; PMID 34199813]
135. UBC+UBE2U complex activates [this gene product] [SIGNOR; PMID 34199813]
136. UBC+UBE2V1 complex activates [this gene product] [SIGNOR; PMID 34199813]
137. UBC+UBE2V2 complex activates [this gene product] [SIGNOR; PMID 34199813]
138. UBC+UBE2W complex activates [this gene product] [SIGNOR; PMID 34199813]
139. UBC+UBE2Z complex activates [this gene product] [SIGNOR; PMID 34199813]
140. Signalling regulators without a cited paper, each acts on [this gene product]: CDK2 [PhosphoSite, iPTMnet]
141. FOXP3 (Forkhead box protein P3) regulates transcription of [this gene product] [HTRIdb; PMID 20554955]
142. Small molecules without a cited paper, each acts on [this gene product]: 2375 [CancerDrugsDB]
143. Phosphorylation at Ser1331 by SGK1 [PhosphoSite, REACH, SIGNOR, Sparser; PMID 30943409, 31692833]; AKT1 [PhosphoSite]
144. Phosphorylation at Thr5374 by CDK2 [PhosphoSite]
145. Binding partners, no direction known: ASH2L [HINT, HPRD, SPIKE; PMID 12482968, 16603732, 17178841, 17925232, 26886794, 27563068, 33961781, 17145710]; CXXC1 [SPIKE; PMID 18082152]; HEBP1 [KEGG]; NFE2L2 [KEGG]; PYGO2 [SPIKE; PMID 20937768]; RBBP5 [HINT, SPIKE; PMID 16603732, 17178841, 17500065, 17925232, 27563068, 33961781, 17145710]; SMAD1 [HPRD, SPIKE; PMID 15231748]; SMAD9 [HPRD, SPIKE; PMID 15231748]; WDR5 [ELM, HINT, IntAct, Lit-BM-17; PMID 22266653, 22665483, 15960975, 17178841, 17500065, 24788516, 24981860, 27563068, 33961781, 15960974, 16603732, 17925232, 22689669, 24491801, 26186194, 27705803]

Intercellular roles and location: intracellular, receptor

Target: KMT2D
Identifier: O14686
Protein name: Histone-lysine N-methyltransferase 2D